Candidate Homo sapiens genes, from OCR of the figure and alias matching: TF, ARNT, AHR, CYP1A1, CYP1B1

Caption: The AHR is a cytosolic receptor that is bound to a chaperone protein. When a ligand goes across the cell membrane and binds to the AHR, it sheds its chaperone and goes to the nucleus, where it associates with ARNT and binds to the Dioxin Response Element (DRE), becoming a transcription factor. It induces transcription of the cytochrome P450 enzymes including cyp1a1, cyp1a2, cyp1b1 and other metabolizing enzymes including glutathione S-transferase Ya (GSTYa) and aldehyde-3-dehydrogenase (ALDH-3). Reprinted with permission from (). Copyright 2008 American Chemical Society.
Paper: The Aryl Hydrocarbon Receptor: A Novel Target for Immunomodulation in Organ Transplantation. Michael Van Voorhis, et al. Transplantation. ;95(8):983-990. PMC3700727, F1
Pathway figure: The Aryl Hydrocarbon Receptor: A Novel Target for Immunomodulation in Organ Transplantation
